Source: MetaCyc pathway diagram

Processes:
1. H+ + glu => CO2 + 4-aminobutanoate
   catalysed by: glutamate decarboxylase; GAD-65; GadB (needs or is activated by Cl, F, PLP, Br) (inhibited by 3-sulfanylpropanoate, pimelate, malonate, isophthalate, glutarate, Zn2+, succinate, 2-mercaptosuccinate, 4-bromoisophthalate, adipate, terephthalate, maleate, 4,5-dihydroxyisophthalate, gallate, chelidamate, acetylenedicarboxylate, 3,5-dihydroxybenzoate, oxalate, chelidonate, suberate, azelate, Cd2+, protocatechuate, Hg2+, Cu2+, fumarate, (E)-glutaconate, phthalate, cyclogutamate); GAD-67; GadA (needs or is activated by PLP, Br, F, Cl) (inhibited by Cu2+, maleate, phthalate, (E)-glutaconate, chelidamate, terephthalate, pimelate, 3,5-dihydroxybenzoate, cyclogutamate, 3-sulfanylpropanoate, succinate, oxalate, protocatechuate, Cd2+, 4-bromoisophthalate, chelidonate, Hg2+, adipate, 2-mercaptosuccinate, glutarate, gallate, isophthalate, 4,5-dihydroxyisophthalate, fumarate, acetylenedicarboxylate, malonate, suberate, Zn2+, azelate)
2. 4-aminobutanoate + 2-oxoglutarate <=> succinate semialdehyde + glu
   catalysed by: GabT; PuuE; YGR019W; GabT (needs or is activated by PLP) (inhibited by carboxymethoxylamine, Hg2+, N-ethylmaleimide, phenylhydrazine, gabaculine, 5,5'-dithio-bis-2-nitrobenzoate, hydroxylamine); GABA-T (needs or is activated by PLP [mitochondrial matrix]) (inhibited by vigabatrin [mitochondrial matrix])
3. 4-aminobutanoate + pyruvate <=> ala + succinate semialdehyde
   catalysed by: GABA-TP1; γ-aminobutyrate transaminase (pyruvate dependent) [mitochondrion]; gamma aminobutyrate transaminase
4. 4-hydroxybutanoate + NADP+ => H+ + succinate semialdehyde + NADPH
   catalysed by: At3g25530; Ssr (needs or is activated by Zn2+)
5. NAD+ + H2O + succinate semialdehyde => 2 H+ + NADH + succinate
   catalysed by: succinate semialdehyde dehydrogenase (needs or is activated by glutarate semialdehyde [mitochondrial matrix]) (inhibited by 4-hydroxybenzaldehyde [mitochondrial matrix], Cu2+ [mitochondrial matrix], Zn2+ [mitochondrial matrix], Cr3+ [mitochondrial matrix], disulfiram [mitochondrial matrix], Cd2+ [mitochondrial matrix], 3-hydroxybenzaldehyde [mitochondrial matrix], Hg2+ [mitochondrial matrix]); PuuC; NAD-dependent succinate semialdehyde dehydrogenase; NmpF; NAD-dependent succinate semialdehyde dehydrogenase (inhibited by ATP [mitochondrial matrix], NADH [mitochondrial matrix], ADP [mitochondrial matrix], AMP [mitochondrial matrix], 4-hydroxybenzaldehyde [mitochondrial matrix], PLP [mitochondrial matrix]); Sad

Pathway name: L-glutamate degradation IV

Identifier: PWY-4321
